SYT5 (Homo sapiens): relations recorded in Comparative Toxicogenomics Database
Pathway Commons computed the links between genes from records about chemicals. Many just mean that two genes share a chemical or a treatment in the cited papers.

SYT5 is affected by Arsenic [PMID 25304211]; BKM120 [PMID 36139627]; CGP 52608 [PMID 28238834]; N(alpha)-methyl-L-tryptophan [PMID 31054353]; Resveratrol [PMID 23557933]; all-trans-retinoic acid [PMID 23724009]; aristolochic acid A [PMID 33212167]; benzo[a]pyrene [PMID 27901495]; ethylparaben [PMID 37690743]; methotrexate [PMID 24449571]; methylarsonous acid [PMID 18448484]; niclosamide [PMID 36318118]; sodium arsenite [PMID 18448484, 28589171]; sotorasib [PMID 36139627]; trametinib [PMID 36139627]; valproic acid [PMID 29154799].
SYT5 is in a complex with RORA.